Pathway: 1,4-dihydroxy-2-naphthoate biosynthesis
Organism: Halorubrum lacusprofundi (strain ATCC 49239 / DSM 5036 / JCM 8891 / ACAM 34)

Class: Quinol/quinone metabolism

Sub-pathway: 1,4-dihydroxy-2-naphthoate from chorismate
Step 2 of 7: 2-succinyl-5-enolpyruvyl-6-hydroxy-3-cyclohexene-1-carboxylate synthase, gene menD (Hlac_1290), UniProt B9LNE4, EC 2.2.1.9
  isochorismate + 2-oxoglutarate + H(+) = 5-enolpyruvoyl-6-hydroxy-2-succinyl-cyclohex-3-ene-1-carboxylate + CO2 [RHEA:25593]
  Cofactors: Mg(2+), Mn(2+), thiamine diphosphate
  Evidence for the pathway: by sequence model
